SPT20 regulon
Candida albicans SC5314, YEASTRACT+

Systematic name: C1_05430W_A
Product: Spt20p
Targets: 8 genes: 0 with DNA binding evidence, 8 with expression evidence, 0 with both
Sign: positive means that the factor raises the gene's expression

RT-PCR - wt vs TF mutant (indirect evidence; PMID 32153525). Strain SC5314. Condition: Osmotic stress (1 M NaCl). Genes negatively regulated (2):
AGP2, C6_02480W_A

RT-PCR - wt vs TF mutant (indirect evidence; PMID 32153525). Strain SC5314. Condition: Osmotic stress (1 M NaCl). Genes positively regulated (6):
C2_00740C_A, CAT1, SLP3, GPD2, HGT10, SKO1
